RHEA:34927: selenodiglutathione + NADPH + H(+) = glutathioselenol + glutathione + NADP(+)

Left side:
- selenodiglutathione [selenodiglutathione(2−)]: CHEBI:71259; formula C20H30N6O12S2Se, charge -2; SMILES [NH3+][C@@H](CCC(=O)N[C@@H](CS[Se]SC[C@H](NC(=O)CC[C@H]([NH3+])C(=O)[O-])C(=O)NCC(=O)[O-])C(=O)NCC(=O)[O-])C(=O)[O-]
- NADPH [NADPH(4−)]: CHEBI:57783; formula C21H26N7O17P3, charge -4; SMILES NC(=O)C1=CN([C@@H]2O[C@H](COP(=O)([O-])OP(=O)([O-])OC[C@H]3O[C@@H](n4cnc5c(N)ncnc54)[C@H](OP(=O)([O-])[O-])[C@@H]3O)[C@@H](O)[C@H]2O)C=CC1
- H(+) [hydron]: CHEBI:15378; formula H, charge 1; SMILES [H+]
Right side:
- glutathioselenol [glutathioselenol(1−)]: CHEBI:71265; formula C10H16N3O6SSe, charge -1; SMILES [NH3+][C@@H](CCC(=O)N[C@@H](CS[SeH])C(=O)NCC(=O)[O-])C(=O)[O-]
- glutathione [glutathionate(1−)]: CHEBI:57925; formula C10H16N3O6S, charge -1; SMILES [NH3+][C@@H](CCC(=O)N[C@@H](CS)C(=O)NCC(=O)[O-])C(=O)[O-]
- NADP(+) [NADP(3−)]: CHEBI:58349; formula C21H25N7O17P3, charge -3; SMILES NC(=O)c1ccc[n+]([C@@H]2O[C@H](COP(=O)([O-])OP(=O)([O-])OC[C@H]3O[C@@H](n4cnc5c(N)ncnc54)[C@H](OP(=O)([O-])[O-])[C@@H]3O)[C@@H](O)[C@H]2O)c1
Reaction SMILES (left to right): [NH3+][C@@H](CCC(=O)N[C@@H](CS[Se]SC[C@H](NC(=O)CC[C@H]([NH3+])C(=O)[O-])C(=O)NCC(=O)[O-])C(=O)NCC(=O)[O-])C(=O)[O-].NC(=O)C1=CN([C@@H]2O[C@H](COP(=O)([O-])OP(=O)([O-])OC[C@H]3O[C@@H](N4C=NC5=C4N=CN=C5N)[C@H](OP(=O)([O-])[O-])[C@@H]3O)[C@@H](O)[C@H]2O)C=CC1.[H+]>>[NH3+][C@@H](CCC(=O)N[C@@H](CS[SeH])C(=O)NCC(=O)[O-])C(=O)[O-].[NH3+][C@@H](CCC(=O)N[C@@H](CS)C(=O)NCC(=O)[O-])C(=O)[O-].NC(=O)C1=CC=C[N+]([C@@H]2O[C@H](COP(=O)([O-])OP(=O)([O-])OC[C@H]3O[C@@H](N4C=NC5=C4N=CN=C5N)[C@H](OP(=O)([O-])[O-])[C@@H]3O)[C@@H](O)[C@H]2O)=C1
Status: approved, chemically balanced.
Gene Ontology function: GO:0098622 selenodiglutathione-disulfide reductase (NADPH) activity
Cross-references: Reactome R-HSA-2408542.3; MetaCyc RXN-12865

Literature: PMID:9850565
